Type: synthetic organic

Targets:
1. CDC42 binding protein kinase alpha [CDC42BPA] (inhibitor, inhibition; pIC50 8.5; human; PMID 23275831)
2. DM1 protein kinase [DMPK] (inhibitor, inhibition; pIC50 7.5; human; PMID 23275831)
3. LIM domain kinase 1 [LIMK1] (inhibitor, inhibition; pIC50 8.8; human; PMID 23275831)
4. myosin light chain kinase [MYLK] (inhibitor, inhibition; pIC50 7.8; human; PMID 23275831)
5. p21 (RAC1) activated kinase 1 [PAK1] (inhibitor, inhibition; pIC50 9.0; human; PMID 23275831)
6. protein kinase N1 [PKN1] (inhibitor, inhibition; pIC50 9.0; human; PMID 23275831)
7. Rho associated coiled-coil containing protein kinase 1 [ROCK1] (inhibitor, inhibition; pIC50 9.0; human; PMID 23275831)
8. Rho associated coiled-coil containing protein kinase 2 [ROCK2] (inhibitor, inhibition; pIC50 9.0; human; PMID 23275831)

Ligand: RKI-1447